Curated chemical-gene interactions, Comparative Toxicogenomics Database
Organism: organism not stated

The compound binds to protein:
- AR (PMID 8912815)

Interactions in context:
- the compound binds to and results in increased activity of AR protein (PMID 15694414)

Compound: mibolerone (MeSH C100075)
